sulfur volatiles biosynthesis (MetaCyc pathway; reactions matched in BKMS-react)

1. S-adenosyl-L-methionine + a thiol = S-adenosyl-L-homocysteine + a methyl thioether
   enzyme: thiol S-methyltransferase (EC 2.1.1.9) [Homo sapiens TMT1A, TMT1B; Mus musculus Tmt1b; Arabidopsis thaliana HOL2, HOL3]
   note: natural substrates
   ids: KEGG R01235; MetaCyc THIOL-S-METHYLTRANSFERASE-RXN; BRENDA BR40585
2. S-adenosyl-L-methionine + thiocyanate = S-adenosyl-L-homocysteine + methyl thiocyanate
   enzyme: thiol S-methyltransferase (EC 2.1.1.9) [Homo sapiens TMT1A, TMT1B; Mus musculus Tmt1b; Arabidopsis thaliana HOL2, HOL3];  (EC 2.1.1)
   note: natural substrates
   ids: MetaCyc RXN-12189; BRENDA BS393444
Gene names in square brackets are Swiss-Prot proteins with that EC number.